Neurobiological mechanisms of addiction: Focus on corticotropin-releasing factor
Neurobiological mechanisms of addiction: Focus on corticotropin-releasing factor. George F Koob, et al. Curr Opin Investig Drugs. ;11(1):63. PMC2812895, F2

(A) Key elements of the reward circuit include dopamine and opioid peptide neurons that intersect at both the VTA (ventral tegmental area) and the nucleus accumbens that are activated during initial drug use and the early binge/intoxication stage of the addiction cycle. Drugs approved for the treatment of this component of the addiction cycle include naltrexone, buprenorphine, varenicline and disulfiram. (B) Key elements of the stress circuit include CRF (corticotropin-releasing factor) and noradrenergic neurons that converge on GABA interneurons in the central nucleus of the amygdala that are activated during the development of dependence. Drugs approved for the treatment of this component of the addiction cycle include methadone, bupropion, acamprosate, varenicline and buprenorphine.DA dopamine, NE norepinephrine(Adapted with permission from Nature Publishing Group and Nestler EJ: Is there a common molecular pathway for addiction? Nat Neurosci (2005) 8(11):1445-1449. © 2005 Nature Publishing Group)
